MNXR205562: reaction in the MetaNetX namespace

Reaction: NADH (MNXM10) + Protein N6-(Lipoyl)Lysine (MNXM1563721) = Protein N6-(Dihydrolipoyl)Lysine (MNXM1563720) + NAD(+) (MNXM8)
Not balanced or not checked.
Compounds:
- NADH (MNXM10; chebi:57945), C21H27N7O14P2, charge -2, SMILES NC(=O)C1=CN([C@@H]2O[C@H](COP(=O)([O-])OP(=O)([O-])OC[C@H]3O[C@@H](N4C=NC5=C4N=CN=C5N)[C@H](O)[C@@H]3O)[C@@H](O)[C@H]2O)C=CC1
- Protein N6-(Lipoyl)Lysine (MNXM1563721; vmhM:M00209), C8H14NOS2*, charge 0, SMILES [*]NC(=O)CCCC[C@@H]1CCSS1
- Protein N6-(Dihydrolipoyl)Lysine (MNXM1563720; vmhM:M00208), C8H16NOS2*, charge 0, SMILES [*]NC(=O)CCCC[C@@H](S)CCS
- NAD(+) (MNXM8; chebi:57540), C21H26N7O14P2, charge -1, SMILES NC(=O)C1=CC=C[N+]([C@@H]2O[C@H](COP(=O)([O-])OP(=O)([O-])OC[C@H]3O[C@@H](N4C=NC5=C4N=CN=C5N)[C@H](O)[C@@H]3O)[C@@H](O)[C@H]2O)=C1

The same reaction in each source database:
- VMH HMR_6404: h + Nicotinamide adenine dinucleotide - reduced + Protein N6-(Lipoyl)Lysine => Nicotinamide adenine dinucleotide + Protein N6-(Dihydrolipoyl)Lysine
